Organism: Homo sapiens
Category: Metabolite Pathway / Drug Action

Summary:
Dimetindene is a first-generation H1-antihistamine. H1-antihistamines interfere with the agonist action of histamine at the H1 receptor and are administered to attenuate inflammatory process in order to treat conditions such as allergic rhinitis, allergic conjunctivitis, and urticaria. H1-antihistamines act on H1 receptors in T-cells to inhibit the immune response, in blood vessels to constrict dilated blood vessels, and in smooth muscles of lungs and intestines to relax those muscles. Allergies causes blood vessel dilation which causes swelling (edema) and fluid leakage. Dimetindene inhibits the H1 histamine receptor on blood vessel endothelial cells. This normally activates the Gq signalling cascade which activates phospholipase C which catalyzes the production of Inositol 1,4,5-trisphosphate (IP3) and Diacylglycerol (DAG). Because of the inhibition, IP3 doesn't activate the release of calcium from the sarcoplasmic reticulum, and DAG doesn't activate the release of calcium into the cytosol of the endothelial cell. This causes a low concentration of calcium in the cytosol, and it, therefore, cannot bind to calmodulin. Calcium bound calmodulin is required for the activation of the calmodulin-binding domain of nitric oxide synthase. The inhibition of nitric oxide synthesis prevents the activation of myosin light chain phosphatase. This causes an accumulation of myosin light chain-phosphate which causes the muscle to contract and the blood vessel to constrict, decreasing the swelling and fluid leakage from the blood vessels caused by allergens.

Proteins:
Protein kinase C alpha type (PRKCA, P17252); Histamine H1 receptor (HRH1, P35367); Nitric oxide synthase, endothelial (NOS3, P29474); Voltage-dependent P/Q-type calcium channel subunit alpha-1A (CACNA1A, O00555); Voltage-dependent L-type calcium channel subunit beta-1 (CACNB1, Q02641); Voltage-dependent calcium channel subunit alpha-2/delta-2 (CACNA2D2, Q9NY47); Inositol 1,4,5-trisphosphate receptor type 1 (ITPR1, Q14643); Myosin light chain 3 (MYL3, P08590); Calmodulin-1 (CALM1, P0DP23); Myosin light chain kinase, smooth muscle (MYLK, Q15746); Phospholipase; Calmodulin

Genes in the diagram:
GNAQ, PLCB1, PPP1CB

Compounds and other labels in the diagram:
Activation; Calcium; Citrulline; diacylglycerol; FAD; Flavin Mononucleotide; Histamine; Hydrogen Ion; Inhibition; Inositol 1,4,5-trisphosphate; L-Arginine; Magnesium; Manganese; NADP; NADPH; Nitric oxide; Oxygen; Phosphatidylinositol 4,5-bisphosphate; Protein; Tetrahydrobiopterin; Water

References:
PMID 22035879, PMID 7913608, PMID 2174351, PMID 11752352, PMID 2890562, PMID 6701456, PMID 6387510, PMID 1678430, PMID 4074605, PMID 29126136, PMID 6385987, PMID 7925473, PMID 12508121, PMID 3417683, PMID 3357795, PMID 2789520, PMID 11118617

Pathway: Dimetindene H1-Antihistamine Blood Vessel Constriction Action Pathway (SMP0175006, PW176693)